glycine
Organism: Homo sapiens
Source: HGNC, functional category of intercellular communication
Parent category: receptor

Members (4):
GLRA1, GLRA2, GLRA3, GLRB